MNXR168943: acyl-lipid (11-3)-desaturase

Reaction: 2 Fe(II)-[cytochrome b5] + an (11Z,14Z,17Z)-icosatrienoyl-containing glycerolipid + O2 = 2 Fe(III)-[cytochrome b5] + an (8Z,11Z,14Z,17Z)-eicosatetraenoyl-containing glycerolipid + 2 H2O
Not balanced or not checked.
Compounds:
- Fe(II)-[cytochrome b5] (MNXM1090125; rheaG:10438)
- an (11Z,14Z,17Z)-icosatrienoyl-containing glycerolipid (MNXM146660; chebi:88253), C20H33O*, charge 0, SMILES [*]C(=O)CCCCCCCCC/C=C\C/C=C\C/C=C\CC
- O2 (MNXM735438; chebi:15379), O2, charge 0, SMILES O=O
- Fe(III)-[cytochrome b5] (MNXM1090126; rheaG:10439)
- an (8Z,11Z,14Z,17Z)-eicosatetraenoyl-containing glycerolipid (MNXM146021; chebi:90082), C20H31O*, charge 0, SMILES [*]C(=O)CCCCCC/C=C\C/C=C\C/C=C\C/C=C\CC
- H2O (WATER; mnx:WATER), H2O, charge 0, SMILES [H]O[H]
EC numbers: 1.14.19.4 (acyl-lipid (11-3)-desaturase)

The same reaction in each source database:
- Rhea 46796: an (11Z,14Z,17Z)-icosatrienoyl-containing glycerolipid + 2 Fe(II)-[cytochrome b5] + O2 + 2 H(+) = an (8Z,11Z,14Z,17Z)-eicosatetraenoyl-containing glycerolipid + 2 Fe(III)-[cytochrome b5] + 2 H2O
